# hsa-miR-1306-5p

Organism: Homo sapiens
Source: DIANA-TarBase

Experimentally supported targets (18):
- ELAVL1 (ELAV like RNA binding protein 1)
- CALCOCO2 (calcium binding and coiled-coil domain 2)
- TRPV3 (transient receptor potential cation channel subfamily V member 3)
- KSR1 (kinase suppressor of ras 1)
- PRX (periaxin)
- C11orf58 (chromosome 11 open reading frame 58)
- FADS2 (fatty acid desaturase 2)
- RGS9BP (regulator of G protein signaling 9 binding protein)
- USO1 (USO1 vesicle transport factor)
- TDP2 (tyrosyl-DNA phosphodiesterase 2)
- AP000679.2
- CNOT9 (CCR4-NOT transcription complex subunit 9)
- G2E3 (G2/M-phase specific E3 ubiquitin protein ligase)
- TGFB1 (transforming growth factor beta 1)
- LATS1 (large tumor suppressor kinase 1)
- DCAF1 (DDB1 and CUL4 associated factor 1)
- ITSN1 (intersectin 1)
- DNAH2 (dynein axonemal heavy chain 2)
